Organism: Beijerinckia indica subsp. indica (strain ATCC 9039 / DSM 1715 / NCIMB 8712)

Member: D-alanine--D-alanine ligase, gene ddl (Bind_0695), UniProt B2IGG3, EC 6.3.2.4
  2 D-alanine + ATP = D-alanyl-D-alanine + ADP + phosphate + H(+) [RHEA:11224]
  Cofactors: Mg(2+), Mn(2+)
  Location: Cytoplasm
  Evidence for the pathway: by sequence model
Member: Phospho-N-acetylmuramoyl-pentapeptide-transferase, gene mraY (Bind_0689), UniProt B2IGF7, EC 2.7.8.13
  UDP-N-acetyl-alpha-D-muramoyl-L-alanyl-gamma-D-glutamyl-meso-2,6-diaminopimeloyl-D-alanyl-D-alanine + di-trans,octa-cis-undecaprenyl phosphate = di-trans,octa-cis-undecaprenyl diphospho-N-acetyl-alpha-D-muramoyl-L-alanyl-D-glutamyl-meso-2,6-diaminopimeloyl-D-alanyl-D-alanine + UMP [RHEA:28386]
  Cofactors: Mg(2+)
  Location: Cell inner membrane; Multi-pass membrane protein
  Evidence for the pathway: by sequence model
Member: UDP-N-acetylglucosamine 1-carboxyvinyltransferase, gene murA (Bind_2720), UniProt B2IJH9, EC 2.5.1.7
  phosphoenolpyruvate + UDP-N-acetyl-alpha-D-glucosamine = UDP-N-acetyl-3-O-(1-carboxyvinyl)-alpha-D-glucosamine + phosphate [RHEA:18681]
  Location: Cytoplasm
  Function: Cell wall formation. Adds enolpyruvyl to UDP-N-acetylglucosamine.
  Evidence for the pathway: by sequence model
Member: UDP-N-acetylenolpyruvoylglucosamine reductase, gene murB (Bind_0694), UniProt B2IGG2, EC 1.3.1.98
  UDP-N-acetyl-alpha-D-muramate + NADP(+) = UDP-N-acetyl-3-O-(1-carboxyvinyl)-alpha-D-glucosamine + NADPH + H(+) [RHEA:12248]
  Cofactors: FAD
  Location: Cytoplasm
  Function: Cell wall formation.
  Evidence for the pathway: by sequence model
Member: UDP-N-acetylmuramate--L-alanine ligase, gene murC (Bind_0693), UniProt B2IGG1, EC 6.3.2.8
  UDP-N-acetyl-alpha-D-muramate + L-alanine + ATP = UDP-N-acetyl-alpha-D-muramoyl-L-alanine + ADP + phosphate + H(+) [RHEA:23372]
  Location: Cytoplasm
  Function: Cell wall formation.
  Evidence for the pathway: by sequence model

Pathway: peptidoglycan biosynthesis (cell wall biogenesis) in Beijerinckia indica subsp. indica (strain ATCC 9039 / DSM 1715 / NCIMB 8712).
